Targets of CST6 (part 2 of 2)
Saccharomyces cerevisiae S288C, Saccharomyces Genome Database

Regulator gene: YIL036W, Cst6p

- CKA1 (YIL035C), casein kinase 2 catalytic subunit CKA1: microarray RNA expression level
- TED1 (YIL039W), Ted1p: microarray RNA expression level
- MMF1 (YIL051C), isoleucine biosynthesis protein MMF1: microarray RNA expression level
- RPL34B (YIL052C), 60S ribosomal protein eL34 RPL34B: microarray RNA expression level
- RPN2 (YIL075C), proteasome regulatory particle base subunit RPN2: microarray RNA expression level
- THS1 (YIL078W), threonine--tRNA ligase THS1: microarray RNA expression level
- PFK26 (YIL107C), 6-phosphofructo-2-kinase: microarray RNA expression level
- SEC24 (YIL109C), COPII subunit SEC24: microarray RNA expression level
- HIS5 (YIL116W), histidinol-phosphate transaminase: microarray RNA expression level
- SIM1 (YIL123W), putative glucosidase SIM1: microarray RNA expression level
- TAO3 (YIL129C), Tao3p: microarray RNA expression level
- RPL16A (YIL133C), 60S ribosomal protein uL13 RPL16A: microarray RNA expression level
- PAN6 (YIL145C), pantoate--beta-alanine ligase PAN6: microarray RNA expression level
- SLN1 (YIL147C), histidine kinase: microarray RNA expression level
- RPL40A (YIL148W), ubiquitin-60S ribosomal protein eL40 RPL40A fusion protein: microarray RNA expression level
- GUT2 (YIL155C), glycerol-3-phosphate dehydrogenase: microarray RNA expression level
- YVH1 (YIR026C), tyrosine protein phosphatase YVH1: microarray RNA expression level
- GTT1 (YIR038C), bifunctional glutathione transferase/peroxidase: microarray RNA expression level
- OST1 (YJL002C), dolichyl-diphosphooligosaccharide--protein glycotransferase subunit OST1: microarray RNA expression level
- CCT8 (YJL008C), chaperonin-containing T-complex subunit CCT8: microarray RNA expression level
- VTC4 (YJL012C), Vtc4p: microarray RNA expression level
- CCT3 (YJL014W), chaperonin-containing T-complex subunit CCT3: microarray RNA expression level
- UBX6 (YJL048C), Ubx6p: microarray RNA expression level
- CCT7 (YJL111W), chaperonin-containing T-complex subunit CCT7: microarray RNA expression level
- NCA3 (YJL116C), SUN family protein NCA3: microarray RNA expression level
- RPE1 (YJL121C), ribulose-phosphate 3-epimerase RPE1: microarray RNA expression level
- RPS21B (YJL136C), 40S ribosomal protein eS21 RPS21B: microarray RNA expression level
- TIF2 (YJL138C), translation initiation factor eIF4A: microarray RNA expression level
- IRC9 (YJL142C), Irc9p: microarray RNA expression level
- INO1 (YJL153C), inositol-3-phosphate synthase INO1: microarray RNA expression level
- RPL17B (YJL177W), 60S ribosomal protein uL22 RPL17B: microarray RNA expression level
- RPS22A (YJL190C), 40S ribosomal protein uS8 RPS22A: microarray RNA expression level
- OPT1 (YJL212C), oligopeptide transporter OPT1: microarray RNA expression level
- MHO1 (YJR008W), Mho1p: microarray RNA expression level
- TDH2 (YJR009C), glyceraldehyde-3-phosphate dehydrogenase (phosphorylating) TDH2: microarray RNA expression level
- YJR015W, uncharacterized protein: microarray RNA expression level
- ILV3 (YJR016C), dihydroxy-acid dehydratase ILV3: microarray RNA expression level
- YJR026W, gag protein: microarray RNA expression level
- YJR027W, gag-pol fusion protein: microarray RNA expression level
- YJR028W, gag protein: microarray RNA expression level
- YJR029W, gag-pol fusion protein: microarray RNA expression level
- SSC1 (YJR045C), Hsp70 family ATPase SSC1: microarray RNA expression level
- ANB1 (YJR047C), translation elongation factor eIF-5A: microarray RNA expression level
- CCT5 (YJR064W), chaperonin-containing T-complex subunit CCT5: microarray RNA expression level
- HAM1 (YJR069C), nucleoside triphosphate pyrophosphohydrolase HAM1: microarray RNA expression level
- LIA1 (YJR070C), deoxyhypusine monooxygenase: microarray RNA expression level
- RPL43B (YJR094W-A), 60S ribosomal protein eL43 RPL43B: microarray RNA expression level
- STE24 (YJR117W), zinc metalloprotease: microarray RNA expression level
- ILM1 (YJR118C), Ilm1p: microarray RNA expression level
- RPS5 (YJR123W), 40S ribosomal protein uS7 RPS5: microarray RNA expression level
- YJR124C, uncharacterized protein: microarray RNA expression level
- PMT4 (YJR143C), dolichyl-phosphate-mannose-protein mannosyltransferase: microarray RNA expression level
- RPS4A (YJR145C), 40S ribosomal protein eS4 RPS4A: microarray RNA expression level
- HMS2 (YJR147W), Hms2p: microarray RNA expression level
- AUR1 (YKL004W), inositol phosphorylceramide synthase: microarray RNA expression level
- RPL14A (YKL006W), 60S ribosomal protein eL14 RPL14A: microarray RNA expression level
- MAE1 (YKL029C), malate dehydrogenase (oxaloacetate-decarboxylating): microarray RNA expression level
- YKL030W: microarray RNA expression level
- YKL033W-A, haloacid dehalogenase superfamily protein: microarray RNA expression level
- TMA19 (YKL056C), Tma19p: microarray RNA expression level
- FBA1 (YKL060C), fructose-bisphosphate aldolase FBA1: microarray RNA expression level
- LHS1 (YKL073W), Hsp70 family chaperone LHS1: microarray RNA expression level
- VMA5 (YKL080W), H(+)-transporting V1 sector ATPase subunit C: microarray RNA expression level
- TEF4 (YKL081W), translation elongation factor EF1B gamma: microarray RNA expression level
- APE1 (YKL103C), metalloaminopeptidase APE1: microarray RNA expression level
- GFA1 (YKL104C), glutamine--fructose-6-phosphate transaminase (isomerizing) GFA1: microarray RNA expression level
- AAT1 (YKL106W), aspartate transaminase AAT1: microarray RNA expression level
- OAC1 (YKL120W), Oac1p: microarray RNA expression level
- MRP8 (YKL142W), Mrp8p: microarray RNA expression level
- MCR1 (YKL150W), cytochrome-b5 reductase: microarray RNA expression level
- NNR2 (YKL151C), NADHX dehydratase: microarray RNA expression level
- GPM1 (YKL152C), phosphoglycerate mutase GPM1: microarray RNA expression level
- YKL153W: microarray RNA expression level
- COY1 (YKL179C), CCAAT displacement transcription factor COY1: chromatin immunoprecipitation-chip
- RPL17A (YKL180W), 60S ribosomal protein uL22 RPL17A: microarray RNA expression level
- PRS1 (YKL181W), ribose phosphate diphosphokinase subunit PRS1: microarray RNA expression level
- DPH2 (YKL191W), 2-(3-amino-3-carboxypropyl)histidine synthase: microarray RNA expression level
- URA1 (YKL216W), dihydroorotate dehydrogenase: microarray RNA expression level
- RPS21A (YKR057W), 40S ribosomal protein eS21 RPS21A: microarray RNA expression level
- TIF1 (YKR059W), translation initiation factor eIF4A: microarray RNA expression level
- ECM4 (YKR076W), S-glutathionyl-(chloro)hydroquinone reductase: microarray RNA expression level
- DPS1 (YLL018C), aspartate--tRNA ligase DPS1: microarray RNA expression level
- SSA2 (YLL024C), Hsp70 family chaperone SSA2: microarray RNA expression level
- RPL8B (YLL045C), 60S ribosomal protein eL8 RPL8B: microarray RNA expression level
- AAT2 (YLR027C), aspartate transaminase AAT2: microarray RNA expression level
- RPL15A (YLR029C), 60S ribosomal protein eL15 RPL15A: microarray RNA expression level
- YLR035C-A, gag-pol fusion protein: microarray RNA expression level
- PDC1 (YLR044C), indolepyruvate decarboxylase 1: microarray RNA expression level
- RPS0B (YLR048W), 40S ribosomal protein uS2 RPS0B: microarray RNA expression level
- SHM2 (YLR058C), glycine hydroxymethyltransferase SHM2: microarray RNA expression level
- FRS1 (YLR060W), phenylalanine--tRNA ligase subunit beta: microarray RNA expression level
- RPL22A (YLR061W), 60S ribosomal protein eL22 RPL22A: microarray RNA expression level
- BUD28 (YLR062C), Dubious open reading frame; unlikely to encode a functional protein, based on available experimental and comparative sequence data; not conserved in closely related Saccharomyces species; 98% of ORF overlaps the verified gene RPL22A; diploid mutant displays a weak budding pattern phenotype in a systematic assay: microarray RNA expression level
- RPL10 (YLR075W), 60S ribosomal protein uL16 RPL10: microarray RNA expression level
- YLR076C: microarray RNA expression level
- CCW12 (YLR110C), Ccw12p: microarray RNA expression level
- PDC5 (YLR134W), indolepyruvate decarboxylase 5: microarray RNA expression level
- PUT1 (YLR142W), proline dehydrogenase: microarray RNA expression level
- GID11 (YLR149C), Gid11p: microarray RNA expression level
- STM1 (YLR150W), Stm1p: microarray RNA expression level
- ACS2 (YLR153C), acetate--CoA ligase ACS2: microarray RNA expression level
- YLR157C-A, gag protein: microarray RNA expression level
- YLR157C-B, gag-pol fusion protein: microarray RNA expression level
- YLR162W, uncharacterized protein: microarray RNA expression level
- RPS31 (YLR167W), ubiquitin-40S ribosomal protein eS31 RPS31 fusion protein: microarray RNA expression level
- CBF5 (YLR175W), pseudouridine synthase CBF5: microarray RNA expression level
- TFS1 (YLR178C), Tfs1p: microarray RNA expression level
- YLR179C, uncharacterized protein: microarray RNA expression level
- SAM1 (YLR180W), methionine adenosyltransferase SAM1: microarray RNA expression level
- RPL37A (YLR185W), 60S ribosomal protein eL37 RPL37A: microarray RNA expression level
- NOP56 (YLR197W), snoRNP complex protein NOP56: microarray RNA expression level
- HMX1 (YLR205C), Hmx1p: microarray RNA expression level
- YLR227W-A, gag protein: microarray RNA expression level
- YEF3 (YLR249W), translation elongation factor EF-3: microarray RNA expression level
- YLR256W-A, gag protein: microarray RNA expression level
- HSP60 (YLR259C), chaperone ATPase HSP60: microarray RNA expression level
- RPS28B (YLR264W), 40S ribosomal protein eS28 RPS28B: microarray RNA expression level
- DCS1 (YLR270W), 5'-(N(7)-methyl 5'-triphosphoguanosine)-(mRNA) diphosphatase: microarray RNA expression level
- NNT1 (YLR285W), S-adenosylmethionine-dependent methyltransferase: microarray RNA expression level
- CTS1 (YLR286C), chitinase: microarray RNA expression level
- RPS30A (YLR287C-A), 40S ribosomal protein eS30 RPS30A: microarray RNA expression level
- GSP1 (YLR293C), Ran GTPase GSP1: microarray RNA expression level
- ACO1 (YLR304C), aconitate hydratase ACO1: microarray RNA expression level
- RPL38 (YLR325C), 60S ribosomal protein eL38 RPL38: microarray RNA expression level
- TMA10 (YLR327C), Tma10p: microarray RNA expression level
- RPS25B (YLR333C), 40S ribosomal protein eS25 RPS25B: microarray RNA expression level
- YLR339C: microarray RNA expression level
- RPP0 (YLR340W), 60S ribosomal protein uL10 RPP0: microarray RNA expression level
- FKS1 (YLR342W), 1,3-beta-D-glucan synthase: microarray RNA expression level
- RPL26A (YLR344W), 60S ribosomal protein uL24 RPL26A: microarray RNA expression level
- DIC1 (YLR348C), Dic1p: microarray RNA expression level
- ILV5 (YLR355C), ketol-acid reductoisomerase: microarray RNA expression level
- ADE13 (YLR359W), adenylosuccinase ADE13: microarray RNA expression level
- RPS22B (YLR367W), 40S ribosomal protein uS8 RPS22B: microarray RNA expression level
- ELO3 (YLR372W), fatty acid elongase ELO3: microarray RNA expression level
- SEC61 (YLR378C), translocon subunit SEC61: microarray RNA expression level
- YLR379W: microarray RNA expression level
- RPS29A (YLR388W), 40S ribosomal protein uS14 RPS29A: microarray RNA expression level
- DUS4 (YLR405W), tRNA dihydrouridine synthase: microarray RNA expression level
- YLR410W-A, gag protein: microarray RNA expression level
- INA1 (YLR413W), Ina1p: microarray RNA expression level
- CRN1 (YLR429W), coronin: microarray RNA expression level
- IMD3 (YLR432W), IMP dehydrogenase IMD3: microarray RNA expression level
- DIF1 (YLR437C), Dif1p: microarray RNA expression level
- RPS1A (YLR441C), 40S ribosomal protein eS1 RPS1A: microarray RNA expression level
- RPL6B (YLR448W), 60S ribosomal protein eL6 RPL6B: microarray RNA expression level
- FPR4 (YLR449W), peptidylprolyl isomerase FPR4: microarray RNA expression level
- SST2 (YLR452C), GTPase-activating protein SST2: microarray RNA expression level
- YLR464W, uncharacterized protein: microarray RNA expression level
- YRF1-4 (YLR466W), Y' element ATP-dependent helicase protein 1 copy 4: microarray RNA expression level
- APT1 (YML022W), adenine phosphoribosyltransferase APT1: microarray RNA expression level
- RPS17A (YML024W), 40S ribosomal protein eS17 RPS17A: microarray RNA expression level
- YML039W, gag-pol fusion protein: microarray RNA expression level
- YML040W, gag protein: microarray RNA expression level
- RRN11 (YML043C), Rrn11p: microarray RNA expression level
- YML045W, gag-pol fusion protein: microarray RNA expression level
- YML045W-A, gag protein: microarray RNA expression level
- GSF2 (YML048W), Gsf2p: microarray RNA expression level
- IMD4 (YML056C), IMP dehydrogenase IMD4: microarray RNA expression level
- RPS1B (YML063W), 40S ribosomal protein eS1 RPS1B: microarray RNA expression level
- RPL6A (YML073C), 60S ribosomal protein eL6 RPL6A: microarray RNA expression level
- HMG1 (YML075C), hydroxymethylglutaryl-CoA reductase (NADPH) HMG1: microarray RNA expression level
- TSL1 (YML100W), trehalose 6-phosphate synthase/phosphatase complex subunit: microarray RNA expression level
- VAN1 (YML115C), Van1p: microarray RNA expression level
- PHO84 (YML123C), phosphate transporter PHO84: microarray RNA expression level
- PGA3 (YML125C), cytochrome-b5 reductase: microarray RNA expression level
- ERG13 (YML126C), hydroxymethylglutaryl-CoA synthase: microarray RNA expression level
- MSC1 (YML128C), double-strand break repair enhancer MSC1: microarray RNA expression level
- YML133C, Y' element ATP-dependent helicase: microarray RNA expression level
- PLB2 (YMR006C), lysophospholipase: microarray RNA expression level
- PLB1 (YMR008C), lysophospholipase: microarray RNA expression level
- HXT2 (YMR011W), hexose transporter HXT2: microarray RNA expression level
- YMR045C, gag-pol fusion protein: microarray RNA expression level
- YMR046C, gag protein: microarray RNA expression level
- YMR050C, gag-pol fusion protein: microarray RNA expression level
- YMR051C, gag protein: microarray RNA expression level
- FET3 (YMR058W), ferroxidase FET3: microarray RNA expression level
- YMR090W, uncharacterized protein: microarray RNA expression level
- PGM2 (YMR105C), phosphoglucomutase PGM2: microarray RNA expression level
- SPG4 (YMR107W), Spg4p: microarray RNA expression level
- ILV2 (YMR108W), acetolactate synthase catalytic subunit: microarray RNA expression level
- ASC1 (YMR116C), 40S ribosomal protein RACK1 ASC1: microarray RNA expression level
- ADE17 (YMR120C), bifunctional phosphoribosylaminoimidazolecarboxamide formyltransferase/IMP cyclohydrolase ADE17: microarray RNA expression level
- RPL15B (YMR121C), 60S ribosomal protein eL15 RPL15B: microarray RNA expression level
- RPL13B (YMR142C), 60S ribosomal protein eL13 RPL13B: microarray RNA expression level
- ALD3 (YMR169C), aldehyde dehydrogenase (NAD(+)) ALD3: microarray RNA expression level
- DDR48 (YMR173W), DNA damage-responsive protein 48: microarray RNA expression level
- YMR173W-A: microarray RNA expression level
- HSC82 (YMR186W), Hsp90 family chaperone HSC82: microarray RNA expression level
- TOM40 (YMR203W), TOM complex pore protein TOM40: microarray RNA expression level
- PFK2 (YMR205C), 6-phosphofructokinase subunit beta: microarray RNA expression level
- GUA1 (YMR217W), GMP synthase (glutamine-hydrolyzing): microarray RNA expression level
- RPS10B (YMR230W), 40S ribosomal protein eS10 RPS10B: microarray RNA expression level
- RNA1 (YMR235C), GTPase-activating protein RNA1: microarray RNA expression level
- RPL20A (YMR242C), 60S ribosomal protein eL20 RPL20A: microarray RNA expression level
- ZRC1 (YMR243C), Zn(2+) transporter ZRC1: microarray RNA expression level
- HOR7 (YMR251W-A), Hor7p: microarray RNA expression level
- RSN1 (YMR266W), Rsn1p: microarray RNA expression level
- RRN9 (YMR270C), Rrn9p: microarray RNA expression level
- ADH2 (YMR303C), alcohol dehydrogenase ADH2: microarray RNA expression level
- GAS1 (YMR307W), 1,3-beta-glucanosyltransferase GAS1: microarray RNA expression level
- NIP1 (YMR309C), translation initiation factor eIF3 core subunit c: microarray RNA expression level
- HHF2 (YNL030W), histone H4: microarray RNA expression level
- SUN4 (YNL066W), putative glucosidase SUN4: microarray RNA expression level
- RPL9B (YNL067W), 60S ribosomal protein uL6 RPL9B: microarray RNA expression level
- RPL16B (YNL069C), 60S ribosomal protein uL13 RPL16B: microarray RNA expression level
- RPS7B (YNL096C), 40S ribosomal protein eS7 RPS7B: microarray RNA expression level
- YNL134C, uncharacterized protein: microarray RNA expression level
- YNL146W, uncharacterized protein: microarray RNA expression level
- YGP1 (YNL160W), Ygp1p: microarray RNA expression level
- RPL42A (YNL162W), 60S ribosomal protein eL42 RPL42A: microarray RNA expression level
- NNR1 (YNL200C), NADHX epimerase: microarray RNA expression level
- YNL208W, uncharacterized protein: microarray RNA expression level
- SSB2 (YNL209W), Hsp70 family ATPase SSB2: microarray RNA expression level
- ADE12 (YNL220W), adenylosuccinate synthase: microarray RNA expression level
- ATG2 (YNL242W), Atg2p: microarray RNA expression level
- TOF1 (YNL273W), Tof1p: microarray RNA expression level
- GOR1 (YNL274C), glyoxylate reductase: microarray RNA expression level
- YNL284C-A, gag protein: microarray RNA expression level
- YNL284C-B, gag-pol fusion protein: microarray RNA expression level
- RPL18B (YNL301C), 60S ribosomal protein eL18 RPL18B: microarray RNA expression level
- RPS19B (YNL302C), 40S ribosomal protein eS19 RPS19B: microarray RNA expression level
- EGT2 (YNL327W), Egt2p: microarray RNA expression level
- SMM1 (YNR015W), tRNA-dihydrouridine(20) synthase (NAD(+)): microarray RNA expression level
- YNR021W, uncharacterized protein: microarray RNA expression level
- AGA1 (YNR044W), Aga1p: microarray RNA expression level
- YOL014W, uncharacterized protein: microarray RNA expression level
- CMK2 (YOL016C), calmodulin-dependent protein kinase CMK2: microarray RNA expression level
- RPP2A (YOL039W), ribosomal protein P2 RPP2A: microarray RNA expression level
- RPS15 (YOL040C), 40S ribosomal protein uS19 RPS15: microarray RNA expression level
- DDR2 (YOL052C-A), Ddr2p: microarray RNA expression level
- ATG19 (YOL082W), Atg19p: microarray RNA expression level
- ADH1 (YOL086C), alcohol dehydrogenase ADH1: microarray RNA expression level
- WRS1 (YOL097C), tryptophan--tRNA ligase WRS1: microarray RNA expression level
- YOL103W-A, gag protein: microarray RNA expression level
- YOL103W-B, gag-pol fusion protein: microarray RNA expression level
- ZEO1 (YOL109W), Zeo1p: microarray RNA expression level
- RPL18A (YOL120C), 60S ribosomal protein eL18 RPL18A: microarray RNA expression level
- RPS19A (YOL121C), 40S ribosomal protein eS19 RPS19A: microarray RNA expression level
- RPL25 (YOL127W), 60S ribosomal protein uL23 RPL25: microarray RNA expression level
- YOL150C: microarray RNA expression level
- GRE2 (YOL151W), methylglyoxal reductase (NADPH-dependent) GRE2: microarray RNA expression level
- ENB1 (YOL158C), Enb1p: microarray RNA expression level
- LPL1 (YOR059C), putative hydrolase: microarray RNA expression level
- YOR062C, uncharacterized protein: microarray RNA expression level
- RPL3 (YOR063W), 60S ribosomal protein uL3 RPL3: microarray RNA expression level
- RKI1 (YOR095C), ribose-5-phosphate isomerase RKI1: microarray RNA expression level
- RPS30B (YOR182C), 40S ribosomal protein eS30 RPS30B: microarray RNA expression level
- YOR192C-A, gag protein: microarray RNA expression level
- YOR192C-B, gag-pol fusion protein: microarray RNA expression level
- DED1 (YOR204W), DEAD-box ATP-dependent RNA helicase DED1: microarray RNA expression level
- AIM41 (YOR215C), Aim41p: microarray RNA expression level
- RPB8 (YOR224C), DNA-directed RNA polymerase core subunit RPB8: microarray RNA expression level
- RPL33B (YOR234C), 60S ribosomal protein eL33 RPL33B: microarray RNA expression level
- SRL1 (YOR247W), Srl1p: microarray RNA expression level
- YOR248W: microarray RNA expression level
- RPS10A (YOR293W), 40S ribosomal protein eS10 RPS10A: microarray RNA expression level
- YOR309C: microarray RNA expression level
- NOP58 (YOR310C), RNA-processing protein NOP58: microarray RNA expression level
- RPL20B (YOR312C), 60S ribosomal protein eL20 RPL20B: microarray RNA expression level
- PMT3 (YOR321W), dolichyl-phosphate-mannose-protein mannosyltransferase PMT3: microarray RNA expression level
- ALA1 (YOR335C), alanine--tRNA ligase: microarray RNA expression level
- RPS12 (YOR369C), 40S ribosomal protein eS12 RPS12: microarray RNA expression level
- ALD4 (YOR374W), aldehyde dehydrogenase (NADP(+)) ALD4: microarray RNA expression level
- YOR385W, uncharacterized protein: microarray RNA expression level
- VTC3 (YPL019C), vacuolar transporter chaperone: microarray RNA expression level
- PMA2 (YPL036W), H(+)-exporting P2-type ATPase PMA2: microarray RNA expression level
- EGD1 (YPL037C), Egd1p: microarray RNA expression level
- CAM1 (YPL048W), translation elongation factor EF1B gamma: microarray RNA expression level
- RPL21B (YPL079W), 60S ribosomal protein eL21 RPL21B: microarray RNA expression level
- RPS9A (YPL081W), 40S ribosomal protein uS4 RPS9A: microarray RNA expression level
- RPS6A (YPL090C), 40S ribosomal protein eS6 RPS6A: microarray RNA expression level
- SSE1 (YPL106C), adenyl-nucleotide exchange factor SSE1: microarray RNA expression level
- RPL5 (YPL131W), 60S ribosomal protein uL18 RPL5: microarray RNA expression level
- RPL33A (YPL143W), 60S ribosomal protein eL33 RPL33A: microarray RNA expression level
- KES1 (YPL145C), oxysterol-binding protein KES1: microarray RNA expression level
- PEP4 (YPL154C), proteinase A: microarray RNA expression level
- YPL197C: microarray RNA expression level
- RPL7B (YPL198W), 60S ribosomal protein uL30 RPL7B: microarray RNA expression level
- YIG1 (YPL201C), Yig1p: microarray RNA expression level
- RKM1 (YPL208W), protein-lysine N-methyltransferase: microarray RNA expression level
- RPL1A (YPL220W), 60S ribosomal protein uL1 RPL1A: microarray RNA expression level
- GRE1 (YPL223C), Gre1p: microarray RNA expression level
- SUI3 (YPL237W), translation initiation factor eIF2 subunit beta: microarray RNA expression level
- YPL238C: microarray RNA expression level
- HSP82 (YPL240C), Hsp90 family chaperone HSP82: microarray RNA expression level
- RPL36B (YPL249C-A), 60S ribosomal protein eL36 RPL36B: microarray RNA expression level
- YPL257W-A, gag protein: microarray RNA expression level
- SAM4 (YPL273W), S-adenosylmethionine-homocysteine S-methyltransferase SAM4: microarray RNA expression level
- TIF6 (YPR016C), translation initiation factor 6: microarray RNA expression level
- HTS1 (YPR033C), histidine--tRNA ligase: microarray RNA expression level
- VMA13 (YPR036W), H(+)-transporting V1 sector ATPase subunit H: microarray RNA expression level
- TIF5 (YPR041W), translation initiation factor eIF5: microarray RNA expression level
- RPL43A (YPR043W), 60S ribosomal protein eL43 RPL43A: microarray RNA expression level
- OPI11 (YPR044C), Dubious open reading frame; unlikely to encode a functional protein, based on available experimental and comparative sequence data; largely overlaps verified gene RPL43A/YPR043W; deletion confers sensitivity to GSAO: microarray RNA expression level
- NHP6A (YPR052C), high-mobility group nucleosome-binding protein: microarray RNA expression level
- SPE3 (YPR069C), spermidine synthase: microarray RNA expression level
- TKL1 (YPR074C), transketolase TKL1: microarray RNA expression level
- YPR137C-B, gag-pol fusion protein: microarray RNA expression level
